atypical protein kinase C zeta type
KEGG ortholog K18952
Symbol: PRKCZ
EC: 2.7.11.13

[Pathways]
- Rap1 signaling pathway (map04015)
- Chemokine signaling pathway (map04062)
- Sphingolipid signaling pathway (map04071)
- Endocytosis (map04144)
- Axon guidance (map04360)
- Hippo signaling pathway (map04390)
- Tight junction (map04530)
- Platelet activation (map04611)
- Insulin signaling pathway (map04910)
- Relaxin signaling pathway (map04926)
- Type II diabetes mellitus (map04930)
- Insulin resistance (map04931)
- AGE-RAGE signaling pathway in diabetic complications (map04933)
- Human papillomavirus infection (map05165)
- Diabetic cardiomyopathy (map05415)
- Fluid shear stress and atherosclerosis (map05418)

[Functional classification]
- KEGG Orthology (KO) > Brite Hierarchies > Protein families: metabolism > Protein kinases
- Enzymes > 2. Transferases > 2.7  Transferring phosphorus-containing groups > 2.7.11  Protein-serine/threonine kinases > 2.7.11.13  protein kinase C
- Protein kinases > Serine/threonine kinases: AGC group > PKC family [OT]

[Genes in model organisms]
- Homo sapiens (human): PRKCZ
- Mus musculus (house mouse): Prkcz
- Rattus norvegicus (rat): Prkcz
- Danio rerio (zebrafish): prkcz

[Cross-references]
- GO: 0004697

[References]
- Ono Y et al. Protein kinase C zeta subspecies from rat brain: its structure, expression, and properties. Proc Natl Acad Sci U S A 86:3099-103 (1989) PMID:2470089
